Butanoate metabolism in Acetobacter fabarum
Subsystem of Ankrah2021 - Genome scale metabolic model of Drosophila gut microbe Acetobacter fabarum (BioModels MODEL2002040002), a genome-scale metabolic model of Acetobacter fabarum. It holds 4 reactions and 3 genes.

reaction | equation | compartment | EC | gene rule | PMID
ACLDC: Acetolactate decarboxylase | (S)-2-Acetolactate + H+ => R Acetoin + CO2 | cytoplasm | 4.1.1.5 | HK20_00525 | -
ACR | R Acetoin <=> S Acetoin | cytoplasm | 5.1.2.4 | - | -
BTDD_SS | (S,S)-2,3-Butanediol + NAD+ <=> S Acetoin + H+ + NADH | cytoplasm | 1.1.1.76 | HK20_02140 | -
MALDDH: Malate decarboxylating oxidoreductase (decarboxylating) | D-Malate + NAD+ => CO2 + NADH + Pyruvate | cytoplasm | 1.1.1.83 | HK20_06600 | -